Pyridoxal 5'-phosphate salvage in Flavobacterium psychrophilum (strain ATCC 49511 / DSM 21280 / CIP 103535 / JIP02/86)

Class: Cofactor metabolism

Sub-pathway: pyridoxal 5'-phosphate from pyridoxamine 5'-phosphate
Step 1 of 1: Pyridoxine/pyridoxamine 5'-phosphate oxidase, gene pdxH (FP1704), UniProt A6H098, EC 1.4.3.5
  pyridoxamine 5'-phosphate + O2 + H2O = pyridoxal 5'-phosphate + H2O2 + NH4(+) [RHEA:15817]
  pyridoxine 5'-phosphate + O2 = pyridoxal 5'-phosphate + H2O2 [RHEA:15149]
  Cofactors: FMN
  Function: Catalyzes the oxidation of either pyridoxine 5'-phosphate (PNP) or pyridoxamine 5'-phosphate (PMP) into pyridoxal 5'-phosphate (PLP).
  Evidence for the pathway: by sequence model

Sub-pathway: pyridoxal 5'-phosphate from pyridoxine 5'-phosphate
Step 1 of 1: Pyridoxine/pyridoxamine 5'-phosphate oxidase, gene pdxH (FP1704), UniProt A6H098, EC 1.4.3.5
  pyridoxamine 5'-phosphate + O2 + H2O = pyridoxal 5'-phosphate + H2O2 + NH4(+) [RHEA:15817]
  pyridoxine 5'-phosphate + O2 = pyridoxal 5'-phosphate + H2O2 [RHEA:15149]
  Cofactors: FMN
  Function: Catalyzes the oxidation of either pyridoxine 5'-phosphate (PNP) or pyridoxamine 5'-phosphate (PMP) into pyridoxal 5'-phosphate (PLP).
  Evidence for the pathway: by sequence model
